References for The Integral membrane Glycosyltransferase family 39 (GT39) Family (TC 9.B.142)

Abu-Qarn, M., S. Yurist-Doutsch, A. Giordano, A. Trauner, H.R. Morris, P. Hitchen, O. Medalia, A. Dell, and J. Eichler. (2007). Haloferax volcanii AglB and AglD are involved in N-glycosylation of the S-layer glycoprotein and proper assembly of the surface layer. J. Mol. Biol. 374: 1224-1236.
Bai, L., A. Kovach, Q. You, A. Kenny, and H. Li. (2019). Structure of the eukaryotic protein O-mannosyltransferase Pmt1-Pmt2 complex. Nat Struct Mol Biol 26: 704-711.
Belardinelli, J.M. and M. Jackson. (2017). Green Fluorescent Protein as a protein localization and topological reporter in mycobacteria. Tuberculosis (Edinb) 105: 13-17.
Cohen-Rosenzweig, C., Z. Guan, B. Shaanan, and J. Eichler. (2014). Substrate promiscuity: AglB, the archaeal oligosaccharyltransferase, can process a variety of lipid-linked glycans. Appl. Environ. Microbiol. 80: 486-496.
Hug, L.A., B.J. Baker, K. Anantharaman, C.T. Brown, A.J. Probst, C.J. Castelle, C.N. Butterfield, A.W. Hernsdorf, Y. Amano, K. Ise, Y. Suzuki, N. Dudek, D.A. Relman, K.M. Finstad, R. Amundson, B.C. Thomas, and J.F. Banfield. (2016). A new view of the tree of life. Nat Microbiol 1: 16048.
Li, M., S.M. Aye, M.U. Ahmed, M.L. Han, C. Li, J. Song, J.D. Boyce, D.R. Powell, M.A.K. Azad, T. Velkov, Y. Zhu, and J. Li. (2020). Pan-transcriptomic analysis identified common differentially expressed genes of Acinetobacter baumannii in response to polymyxin treatments. Mol Omics 16: 327-338.
Lizak, C., S. Gerber, S. Numao, M. Aebi, and K.P. Locher. (2011). X-ray structure of a bacterial oligosaccharyltransferase. Nature 474: 350-355.
Morita, Y.S., C.B. Sena, R.F. Waller, K. Kurokawa, M.F. Sernee, F. Nakatani, R.E. Haites, H. Billman-Jacobe, M.J. McConville, Y. Maeda, and T. Kinoshita. (2006). PimE is a polyprenol-phosphate-mannose-dependent mannosyltransferase that transfers the fifth mannose of phosphatidylinositol mannoside in mycobacteria. J. Biol. Chem. 281: 25143-25155.
Ramírez, A.S., J. Kowal, and K.P. Locher. (2019). Cryo-electron microscopy structures of human oligosaccharyltransferase complexes OST-A and OST-B. Science 366: 1372-1375.
Ruiz-Canada, C., D.J. Kelleher, and R. Gilmore. (2009). Cotranslational and posttranslational N-glycosylation of polypeptides by distinct mammalian OST isoforms. Cell 136: 272-283.
Tavares-Carreón, F., K.B. Patel, and M.A. Valvano. (2015). Burkholderia cenocepacia and Salmonella enterica ArnT proteins that transfer 4-amino-4-deoxy-l-arabinose to lipopolysaccharide share membrane topology and functional amino acids. Sci Rep 5: 10773.
Tavares-Carreón, F., Y. Fathy Mohamed, A. Andrade, and M.A. Valvano. (2015). ArnT proteins that catalyse the glycosylation of lipopolysaccharide share common features with bacterial N-oligosaccharyltransferases. Glycobiology. [Epub: Ahead of Print]
Wild, R., J. Kowal, J. Eyring, E.M. Ngwa, M. Aebi, and K.P. Locher. (2018). Structure of the yeast oligosaccharyltransferase complex gives insight into eukaryotic N-glycosylation. Science 359: 545-550.
Wilson, C.M., C. Kraft, C. Duggan, N. Ismail, S.G. Crawshaw, and S. High. (2005). Ribophorin I associates with a subset of membrane proteins after their integration at the sec61 translocon. J. Biol. Chem. 280: 4195-4206.